Artemisinin relieves osteoarthritis by activating mitochondrial autophagy through reducing TNFSF11 expression and inhibiting PI3K/AKT/mTOR signaling in cartilage
Artemisinin relieves osteoarthritis by activating mitochondrial autophagy through reducing TNFSF11 expression and inhibiting PI3K/AKT/mTOR signaling in cartilage. Jin Li, et al. Cell Mol Biol Lett. 2022;27:62. PMC9331798, F7

Schematic working model. AT suppressed the expression of TNFSF11 and inhibited the PI3K–AKT–mTOR pathway in IL-1β induced OA. In the absence of AT, TNFSF11 activated the PI3K–AKT–mTOR pathway to inhibit autophagy in IL-1β induced OA. In the presence of AT, downregulated TNFSF11 suppressed the PI3K–AKT–mTOR pathway to promote autophagy in IL-1β-induced OA

Possible Homo sapiens genes, matched automatically to the figure's text: IL1B, MTOR, TNFSF11
